iEKO11_1354: Cell Envelope Biosynthesis
Organism: Escherichia coli KO11FL
132 reactions and 49 genes.

reaction | equation | compartment | EC | gene rule | PMID
3-oxoacyl-[acyl-carrier-protein] reductase (n-C4:0) | Acetoacetyl-ACP + H+ + NADPH <-> (3R)-3-Hydroxyacyl-[acyl-carrier protein] + NADP+ | cytosol | 1.1.1.100 | EKO11_2741 | -
3-hydroxyacyl-[acyl-carrier-protein] dehydratase (n-C4:0) | (3R)-3-Hydroxyacyl-[acyl-carrier protein] -> But-2-enoyl-[acyl-carrier protein] + H2O | cytosol | 4.2.1.58 | EKO11_2876 or EKO11_3738 | -
Enoyl-[acyl-carrier-protein] reductase (NADH) (n-C4:0) | But-2-enoyl-[acyl-carrier protein] + H+ + NADH -> Butyryl-ACP (n-C4:0ACP) + NAD+ | cytosol | 2.3.1.- | EKO11_2562 | -
3-oxoacyl-[acyl-carrier-protein] synthase (n-C6:0) | Butyryl-ACP (n-C4:0ACP) + H+ + Malonyl-[acyl-carrier protein] -> 3-Oxohexanoyl-[acyl-carrier protein] + Acyl carrier protein + CO2 | cytosol | 2.3.1.86 | EKO11_2739 or EKO11_1442 | -
3-oxoacyl-[acyl-carrier-protein] reductase (n-C6:0) | 3-Oxohexanoyl-[acyl-carrier protein] + H+ + NADPH <-> (R)-3-Hydroxyhexanoyl-[acyl-carrier protein] + NADP+ | cytosol | 2.3.1.86, 2.3.1.-, 2.3.1.85, 1.1.1.100 | EKO11_2741 | -
3-hydroxyacyl-[acyl-carrier-protein] dehydratase (n-C6:0) | (R)-3-Hydroxyhexanoyl-[acyl-carrier protein] -> H2O + Trans-Hex-2-enoyl-[acyl-carrier protein] | cytosol | 2.3.1.85, 4.2.1.58, 2.3.1.86, 4.2.1.59, 2.3.1.- | EKO11_2876 or EKO11_3738 | -
Enoyl-[acyl-carrier-protein] reductase (NADH) (n-C6:0) | H+ + NADH + Trans-Hex-2-enoyl-[acyl-carrier protein] -> Hexanoyl-ACP (n-C6:0ACP) + NAD+ | cytosol | 2.3.1.- | EKO11_2562 | -
3-oxoacyl-[acyl-carrier-protein] synthase (n-C8:0) | H+ + Hexanoyl-ACP (n-C6:0ACP) + Malonyl-[acyl-carrier protein] -> 3-Oxooctanoyl-[acyl-carrier protein] + Acyl carrier protein + CO2 | cytosol | 2.3.1.86 | EKO11_1442 or EKO11_2739 | -
3-oxoacyl-[acyl-carrier-protein] reductase (n-C8:0) | 3-Oxooctanoyl-[acyl-carrier protein] + H+ + NADPH <-> (R)-3-Hydroxyoctanoyl-[acyl-carrier protein] + NADP+ | cytosol | 2.3.1.86, 2.3.1.-, 2.3.1.85, 1.1.1.100 | EKO11_2741 | -
3-hydroxyacyl-[acyl-carrier-protein] dehydratase (n-C8:0) | (R)-3-Hydroxyoctanoyl-[acyl-carrier protein] -> H2O + Trans-Oct-2-enoyl-[acyl-carrier protein] | cytosol | 2.3.1.85, 4.2.1.58, 2.3.1.86, 4.2.1.61, 4.2.1.59, 2.3.1.- | EKO11_2876 or EKO11_3738 | -
Enoyl-[acyl-carrier-protein] reductase (NADH) (n-C8:0) | H+ + NADH + Trans-Oct-2-enoyl-[acyl-carrier protein] -> NAD+ + Octanoyl-ACP (n-C8:0ACP) | cytosol | 2.3.1.- | EKO11_2562 | -
3-oxoacyl-[acyl-carrier-protein] synthase (n-C10:0) | H+ + Malonyl-[acyl-carrier protein] + Octanoyl-ACP (n-C8:0ACP) -> 3-Oxodecanoyl-[acyl-carrier protein] + Acyl carrier protein + CO2 | cytosol | 2.3.1.86 | EKO11_1442 or EKO11_2739 | -
3-oxoacyl-[acyl-carrier-protein] reductase (n-C10:0) | 3-Oxodecanoyl-[acyl-carrier protein] + H+ + NADPH <-> (R)-3-Hydroxydecanoyl-[acyl-carrier protein] + NADP+ | cytosol | 2.3.1.86, 2.3.1.-, 2.3.1.85, 1.1.1.100 | EKO11_2741 | -
3-hydroxyacyl-[acyl-carrier-protein] dehydratase (n-C10:0) | (R)-3-Hydroxydecanoyl-[acyl-carrier protein] -> H2O + Trans-Dec-2-enoyl-[acyl-carrier protein] | cytosol | 2.3.1.85, 4.2.1.58, 4.2.1.60, 2.3.1.86, 4.2.1.61, 4.2.1.59, 2.3.1.- | EKO11_2876 or EKO11_3738 | -
Enoyl-[acyl-carrier-protein] reductase (NADH) (n-C10:0) | H+ + NADH + Trans-Dec-2-enoyl-[acyl-carrier protein] -> Decanoyl-ACP (n-C10:0ACP) + NAD+ | cytosol | 2.3.1.- | EKO11_2562 | -
3-oxoacyl-[acyl-carrier-protein] synthase (n-C12:0) | Decanoyl-ACP (n-C10:0ACP) + H+ + Malonyl-[acyl-carrier protein] -> 3-Oxododecanoyl-[acyl-carrier protein] + Acyl carrier protein + CO2 | cytosol | 2.3.1.86 | EKO11_2739 or EKO11_1442 | -
3-oxoacyl-[acyl-carrier-protein] reductase (n-C12:0) | 3-Oxododecanoyl-[acyl-carrier protein] + H+ + NADPH <-> (R)-3-Hydroxydodecanoyl-[acyl-carrier protein] + NADP+ | cytosol | 2.3.1.86, 2.3.1.-, 2.3.1.85, 1.1.1.100 | EKO11_2741 | -
3-hydroxyacyl-[acyl-carrier-protein] dehydratase (n-C12:0) | (R)-3-Hydroxydodecanoyl-[acyl-carrier protein] -> H2O + Trans-Dodec-2-enoyl-[acyl-carrier protein] | cytosol | 2.3.1.85, 4.2.1.58, 4.2.1.60, 2.3.1.86, 4.2.1.61, 4.2.1.59, 2.3.1.- | EKO11_3738 or EKO11_2876 | -
Enoyl-[acyl-carrier-protein] reductase (NADH) (n-C12:0) | H+ + NADH + Trans-Dodec-2-enoyl-[acyl-carrier protein] -> Dodecanoyl-ACP (n-C12:0ACP) + NAD+ | cytosol | 2.3.1.- | EKO11_2562 | -
3-oxoacyl-[acyl-carrier-protein] synthase (n-C14:0) | Dodecanoyl-ACP (n-C12:0ACP) + H+ + Malonyl-[acyl-carrier protein] -> 3-Oxotetradecanoyl-[acyl-carrier protein] + Acyl carrier protein + CO2 | cytosol | 2.3.1.86 | EKO11_1442 or EKO11_2739 | -
3-oxoacyl-[acyl-carrier-protein] reductase (n-C14:0) | 3-Oxotetradecanoyl-[acyl-carrier protein] + H+ + NADPH <-> (R)-3-Hydroxytetradecanoyl-[acyl-carrier protein] + NADP+ | cytosol | 2.3.1.86, 2.3.1.-, 2.3.1.85, 1.1.1.100 | EKO11_2741 | -
3-hydroxyacyl-[acyl-carrier-protein] dehydratase (n-C14:0) | (R)-3-Hydroxytetradecanoyl-[acyl-carrier protein] -> H2O + Trans-Tetradec-2-enoyl-[acyl-carrier protein] | cytosol | 2.3.1.85, 2.3.1.86, 4.2.1.61, 4.2.1.59, 2.3.1.- | EKO11_2876 or EKO11_3738 | -
Enoyl-[acyl-carrier-protein] reductase (NADH) (n-C14:0) | H+ + NADH + Trans-Tetradec-2-enoyl-[acyl-carrier protein] -> Myristoyl-ACP (n-C14:0ACP) + NAD+ | cytosol | 2.3.1.- | EKO11_2562 | -
3-oxoacyl-[acyl-carrier-protein] synthase (n-C16:0) | H+ + Malonyl-[acyl-carrier protein] + Myristoyl-ACP (n-C14:0ACP) -> 3-Oxohexadecanoyl-[acyl-carrier protein] + Acyl carrier protein + CO2 | cytosol | 2.3.1.86 | EKO11_1442 or EKO11_2739 | -
3-oxoacyl-[acyl-carrier-protein] reductase (n-C16:0) | 3-Oxohexadecanoyl-[acyl-carrier protein] + H+ + NADPH <-> R-3-hydroxypalmitoyl-[acyl-carrier protein] + NADP+ | cytosol | 2.3.1.86, 2.3.1.-, 2.3.1.85, 1.1.1.100 | EKO11_2741 | -
3-hydroxyacyl-[acyl-carrier-protein] dehydratase (n-C16:0) | R-3-hydroxypalmitoyl-[acyl-carrier protein] -> H2O + Trans-Hexadec-2-enoyl-[acyl-carrier protein] | cytosol | 2.3.1.85, 2.3.1.86, 4.2.1.61, 4.2.1.59, 2.3.1.- | EKO11_2876 or EKO11_3738 | -
Enoyl-[acyl-carrier-protein] reductase (NADH) (n-C16:0) | H+ + NADH + Trans-Hexadec-2-enoyl-[acyl-carrier protein] -> NAD+ + Palmitoyl-ACP (n-C16:0ACP) | cytosol | 1.3.1.9 | EKO11_2562 | -
3-oxoacyl-[acyl-carrier-protein] synthase (n-C18:0) | H+ + Malonyl-[acyl-carrier protein] + Palmitoyl-ACP (n-C16:0ACP) -> 3-Oxooctadecanoyl-[acyl-carrier protein] + Acyl carrier protein + CO2 | cytosol | 2.3.1.41 | EKO11_2739 or EKO11_1442 | -
3-oxoacyl-[acyl-carrier-protein] reductase (n-C18:0) | 3-Oxooctadecanoyl-[acyl-carrier protein] + H+ + NADPH <-> (R)-3-Hydroxyoctadecanoyl-[acyl-carrier protein] + NADP+ | cytosol | 1.1.1.100 | EKO11_2741 | -
3-hydroxyacyl-[acyl-carrier-protein] dehydratase (n-C18:0) | (R)-3-Hydroxyoctadecanoyl-[acyl-carrier protein] -> H2O + Trans-octadec-2-enoyl-[acyl-carrier protein] | cytosol | 4.2.1.61, 4.2.1.-, 2.3.1.- | EKO11_2876 or EKO11_3738 | -
Enoyl-[acyl-carrier-protein] reductase (NADH) (n-C18:0) | H+ + NADH + Trans-octadec-2-enoyl-[acyl-carrier protein] -> NAD+ + Octadecanoyl-ACP (n-C18:0ACP) | cytosol | 1.3.1.9 | EKO11_2562 | -
Enoyl-[acyl-carrier-protein] reductase (NADPH) (n-C18:0) | H+ + NADPH + Trans-octadec-2-enoyl-[acyl-carrier protein] -> NADP+ + Octadecanoyl-ACP (n-C18:0ACP) | cytosol | 1.3.1.10 | EKO11_2562 | -
Acyl-[acyl-carrier-protein] synthetase (n-C14:0) | Acyl carrier protein + ATP + Tetradecanoate (n-C14:0) -> AMP + Myristoyl-ACP (n-C14:0ACP) + Diphosphate | cytosol | 6.2.1.20 | EKO11_0904 and acpP | -
Fatty-acyl-ACP hydrolase | H2O + Myristoyl-ACP (n-C14:0ACP) -> Acyl carrier protein + H+ + Tetradecanoate (n-C14:0) | cytosol | 3.1.2.14 | EKO11_3445 | -
Acyl-[acyl-carrier-protein] synthetase  (n-C14:1) | Acyl carrier protein + ATP + Tetradecenoate (n-C14:1) -> AMP + Diphosphate + Cis-tetradec-7-enoyl-[acyl-carrier protein] (n-C14:1) | cytosol | 6.2.1.20 | EKO11_0904 and acpP | -
3-oxoacyl-[acyl-carrier-protein] synthase (n-C16:1) | H+ + Malonyl-[acyl-carrier protein] + Cis-tetradec-7-enoyl-[acyl-carrier protein] (n-C14:1) -> 3-oxo-cis-palm-9-eoyl-[acyl-carrier protein] + Acyl carrier protein + CO2 | cytosol | 2.3.1.41 | EKO11_1442 | -
3-oxoacyl-[acyl-carrier-protein] reductase (n-C16:1) | 3-oxo-cis-palm-9-eoyl-[acyl-carrier protein] + H+ + NADPH -> (R)-3-hydroxy-cis-palm-9-eoyl-[acyl-carrier protein] + NADP+ | cytosol | 1.1.1.100 | EKO11_2741 | -
3-hydroxyacyl-[acyl-carrier-protein] dehydratase (n-C16:1) | (R)-3-hydroxy-cis-palm-9-eoyl-[acyl-carrier protein] -> H2O + Trans-3-cis-9-palmitoleoyl-[acyl-carrier protein] | cytosol | 4.2.1.61 | EKO11_3738 or EKO11_2876 | -
Enoyl-[acyl-carrier-protein] reductase (NADH) (n-C16:1) | H+ + NADH + Trans-3-cis-9-palmitoleoyl-[acyl-carrier protein] -> Cis-hexadec-9-enoyl-[acyl-carrier protein] (n-C16:1) + NAD+ | cytosol | 1.3.1.9 | EKO11_2562 | -
3-oxoacyl-[acyl-carrier-protein] synthase (n-C18:1) | H+ + Cis-hexadec-9-enoyl-[acyl-carrier protein] (n-C16:1) + Malonyl-[acyl-carrier protein] -> 3-oxo-cis-vacc-11-enoyl-[acyl-carrier protein] + Acyl carrier protein + CO2 | cytosol | 2.3.1.179 | EKO11_2739 | -
3-oxoacyl-[acyl-carrier-protein] reductase (n-C18:1) | 3-oxo-cis-vacc-11-enoyl-[acyl-carrier protein] + H+ + NADPH -> (R)-3-hydroxy-cis-vacc-11-enoyl-[acyl-carrier protein] + NADP+ | cytosol | 1.1.1.100 | EKO11_2741 | -
3-hydroxyacyl-[acyl-carrier-protein] dehydratase (n-C18:1) | (R)-3-hydroxy-cis-vacc-11-enoyl-[acyl-carrier protein] -> H2O + Trans-3-cis-11-vacceoyl-[acyl-carrier protein] | cytosol | 4.2.1.61 | EKO11_2876 or EKO11_3738 | -
Enoyl-[acyl-carrier-protein] reductase (NADH) (n-C18:1) | H+ + NADH + Trans-3-cis-11-vacceoyl-[acyl-carrier protein] -> NAD+ + Cis-octadec-11-enoyl-[acyl-carrier protein] (n-C18:1) | cytosol | 1.3.1.9 | EKO11_2562 | -
Enoyl-[acyl-carrier-protein] reductase (NADPH) (n-C18:1) | H+ + NADPH + Trans-3-cis-11-vacceoyl-[acyl-carrier protein] -> NADP+ + Cis-octadec-11-enoyl-[acyl-carrier protein] (n-C18:1) | cytosol | 1.3.1.10 | EKO11_2562 | -
Acyl-[acyl-carrier-protein] synthetase  (n-C16:0) | Acyl carrier protein + ATP + Hexadecanoate (n-C16:0) -> AMP + Palmitoyl-ACP (n-C16:0ACP) + Diphosphate | cytosol | 6.2.1.20 | EKO11_0904 and acpP | -
Fatty-acyl-ACP hydrolase | H2O + Palmitoyl-ACP (n-C16:0ACP) -> Acyl carrier protein + H+ + Hexadecanoate (n-C16:0) | cytosol | 3.1.2.14 | EKO11_3445 | -
Acyl-[acyl-carrier-protein] synthetase  (n-C16:1) | Acyl carrier protein + ATP + Hexadecenoate (n-C16:1) -> AMP + Cis-hexadec-9-enoyl-[acyl-carrier protein] (n-C16:1) + Diphosphate | cytosol | - | EKO11_0904 and acpP | -
Fatty-acyl-ACP hydrolase | H2O + Cis-hexadec-9-enoyl-[acyl-carrier protein] (n-C16:1) -> Acyl carrier protein + H+ + Hexadecenoate (n-C16:1) | cytosol | 3.1.2.14 | EKO11_3445 | -
Acyl-[acyl-carrier-protein] synthetase  (n-C18:1) | Acyl carrier protein + ATP + Octadecenoate (n-C18:1) -> AMP + Cis-octadec-11-enoyl-[acyl-carrier protein] (n-C18:1) + Diphosphate | cytosol | - | EKO11_0904 and acpP | -
Acyl-[acyl-carrier-protein] synthetase  (n-C18:0) | Acyl carrier protein + ATP + Octadecanoate (n-C18:0) -> AMP + Octadecanoyl-ACP (n-C18:0ACP) + Diphosphate | cytosol | 6.2.1.20 | EKO11_0904 and acpP | -
Acyl-[acyl-carrier-protein] synthetase  (n-C12:0) | Acyl carrier protein + ATP + Dodecanoate (n-C12:0) -> AMP + Dodecanoyl-ACP (n-C12:0ACP) + Diphosphate | cytosol | 6.2.1. | EKO11_0904 and acpP | -
Fatty-acyl-ACP hydrolase | Dodecanoyl-ACP (n-C12:0ACP) + H2O -> Acyl carrier protein + Dodecanoate (n-C12:0) + H+ | cytosol | 3.1.2.21 | EKO11_3445 | -
Acyl-[acyl-carrier-protein] synthetase  (n-C10:0) | Acyl carrier protein + ATP + Decanoate (n-C10:0) -> AMP + Decanoyl-ACP (n-C10:0ACP) + Diphosphate | cytosol | 6.2.1.20 | EKO11_0904 and acpP | -
Fatty-acyl-ACP hydrolase | Decanoyl-ACP (n-C10:0ACP) + H2O -> Acyl carrier protein + Decanoate (n-C10:0) + H+ | cytosol | 3.1.2.21 | EKO11_3445 | -
Acyl-[acyl-carrier-protein] synthetase  (n-C8:0) | Acyl carrier protein + ATP + Octanoate (n-C8:0) -> AMP + Octanoyl-ACP (n-C8:0ACP) + Diphosphate | cytosol | 6.2.1. | EKO11_0904 and acpP | -
Fatty-acyl-ACP hydrolase | H2O + Octanoyl-ACP (n-C8:0ACP) -> Acyl carrier protein + H+ + Octanoate (n-C8:0) | cytosol | 3.1.2.21 | EKO11_3445 | -
Enoyl-[acyl-carrier-protein] reductase (NADPH) (n-C16:1) | H+ + NADPH + Trans-3-cis-9-palmitoleoyl-[acyl-carrier protein] -> Cis-hexadec-9-enoyl-[acyl-carrier protein] (n-C16:1) + NADP+ | cytosol | 1.3.1.10 | EKO11_2562 | -
Fatty-acyl-ACP hydrolase | H2O + Cis-tetradec-7-enoyl-[acyl-carrier protein] (n-C14:1) -> Acyl carrier protein + H+ + Tetradecenoate (n-C14:1) | cytosol | 3.1.2.14 | EKO11_3445 | -
Enoyl-[acyl-carrier-protein] reductase (NADPH) (n-C16:0) | H+ + NADPH + Trans-Hexadec-2-enoyl-[acyl-carrier protein] -> NADP+ + Palmitoyl-ACP (n-C16:0ACP) | cytosol | 1.3.1.10 | EKO11_2562 | -
Enoyl-[acyl-carrier-protein] reductase (NADPH) (n-C14:0) | H+ + NADPH + Trans-Tetradec-2-enoyl-[acyl-carrier protein] -> Myristoyl-ACP (n-C14:0ACP) + NADP+ | cytosol | 2.3.1.86 | EKO11_2562 | -
Enoyl-[acyl-carrier-protein] reductase (NADPH) (n-C12:0) | H+ + NADPH + Trans-Dodec-2-enoyl-[acyl-carrier protein] -> Dodecanoyl-ACP (n-C12:0ACP) + NADP+ | cytosol | 2.3.1.86 | EKO11_2562 | -
Enoyl-[acyl-carrier-protein] reductase (NADPH) (n-C10:0) | H+ + NADPH + Trans-Dec-2-enoyl-[acyl-carrier protein] -> Decanoyl-ACP (n-C10:0ACP) + NADP+ | cytosol | 2.3.1.86 | EKO11_2562 | -
Trans-2-decenoyl-ACP isomerase | Trans-Dec-2-enoyl-[acyl-carrier protein] <-> Cis-dec-3-enoyl-[acyl-carrier protein] (n-C10:1) | cytosol | - | EKO11_2876 | -
3-oxoacyl-[acyl-carrier-protein] synthase (n-C12:1) | Cis-dec-3-enoyl-[acyl-carrier protein] (n-C10:1) + H+ + Malonyl-[acyl-carrier protein] -> 3-oxo-cis-dodec-5-enoyl-[acyl-carrier protein] + Acyl carrier protein + CO2 | cytosol | 2.3.1.41 | EKO11_1442 | -
3-oxoacyl-[acyl-carrier-protein] reductase (n-C12:1) | 3-oxo-cis-dodec-5-enoyl-[acyl-carrier protein] + H+ + NADPH -> (R)-3-hydroxy-cis-dodec-5-enoyl-[acyl-carrier protein] + NADP+ | cytosol | 1.1.1.100 | EKO11_2741 | -
3-hydroxyacyl-[acyl-carrier-protein] dehydratase (n-C12:1) | (R)-3-hydroxy-cis-dodec-5-enoyl-[acyl-carrier protein] -> H2O + Trans-3-cis-5-dodecenoyl-[acyl-carrier protein] | cytosol | 4.2.1.61 | EKO11_3738 or EKO11_2876 | -
Enoyl-[acyl-carrier-protein] reductase (NADH) (n-C12:1) | H+ + NADH + Trans-3-cis-5-dodecenoyl-[acyl-carrier protein] -> Cis-dodec-5-enoyl-[acyl-carrier protein] (n-C12:1) + NAD+ | cytosol | 1.3.1.9 | EKO11_2562 | -
3-oxoacyl-[acyl-carrier-protein] synthase (n-C14:1) | Cis-dodec-5-enoyl-[acyl-carrier protein] (n-C12:1) + H+ + Malonyl-[acyl-carrier protein] -> 3-oxo-cis-myristol-7-eoyl-[acyl-carrier protein] + Acyl carrier protein + CO2 | cytosol | 2.3.1.41 | EKO11_1442 | -
3-oxoacyl-[acyl-carrier-protein] reductase (n-C14:1) | 3-oxo-cis-myristol-7-eoyl-[acyl-carrier protein] + H+ + NADPH -> (R)-3-hydroxy-cis-myristol-7-eoyl-[acyl-carrier protein] + NADP+ | cytosol | 1.1.1.100 | EKO11_2741 | -
3-hydroxyacyl-[acyl-carrier-protein] dehydratase (n-C14:1) | (R)-3-hydroxy-cis-myristol-7-eoyl-[acyl-carrier protein] -> H2O + Trans-3-cis-7-myristoleoyl-[acyl-carrier protein] | cytosol | 4.2.1.61 | EKO11_2876 or EKO11_3738 | -
Enoyl-[acyl-carrier-protein] reductase (NADH) (n-C14:1) | H+ + NADH + Trans-3-cis-7-myristoleoyl-[acyl-carrier protein] -> NAD+ + Cis-tetradec-7-enoyl-[acyl-carrier protein] (n-C14:1) | cytosol | 1.3.1.9 | EKO11_2562 | -
Enoyl-[acyl-carrier-protein] reductase (NADPH) (n-C14:1) | H+ + NADPH + Trans-3-cis-7-myristoleoyl-[acyl-carrier protein] -> NADP+ + Cis-tetradec-7-enoyl-[acyl-carrier protein] (n-C14:1) | cytosol | 1.3.1.10 | EKO11_2562 | -
Enoyl-[acyl-carrier-protein] reductase (NADPH) (n-C12:1) | H+ + NADPH + Trans-3-cis-5-dodecenoyl-[acyl-carrier protein] -> Cis-dodec-5-enoyl-[acyl-carrier protein] (n-C12:1) + NADP+ | cytosol | 1.3.1.10 | EKO11_2562 | -
Enoyl-[acyl-carrier-protein] reductase (NADPH) (n-C8:0) | H+ + NADPH + Trans-Oct-2-enoyl-[acyl-carrier protein] -> NADP+ + Octanoyl-ACP (n-C8:0ACP) | cytosol | 2.3.1.86 | EKO11_2562 | -
Enoyl-[acyl-carrier-protein] reductase (NADPH) (n-C6:0) | H+ + NADPH + Trans-Hex-2-enoyl-[acyl-carrier protein] -> Hexanoyl-ACP (n-C6:0ACP) + NADP+ | cytosol | 2.3.1.86 | EKO11_2562 | -
Enoyl-[acyl-carrier-protein] reductase (NADPH) (n-C4:0) | But-2-enoyl-[acyl-carrier protein] + H+ + NADPH -> Butyryl-ACP (n-C4:0ACP) + NADP+ | cytosol | 2.3.1.86 | EKO11_2562 | -
D-alanine-D-alanine ligase (reversible) | 2 D-Alanine + ATP <-> ADP + D-Alanyl-D-alanine + H+ + Phosphate | cytosol | 6.3.2.4 | EKO11_3467 or EKO11_3822 | -
UDP-N-acetylmuramoyl-L-alanyl-D-glutamyl-meso-2,6-diaminopimeloyl-D-alanyl-D-alanine synthetase | D-Alanyl-D-alanine + ATP + UDP-N-acetylmuramoyl-L-alanyl-D-gamma-glutamyl-meso-2,6-diaminopimelate -> ADP + H+ + Phosphate + UDP-N-acetylmuramoyl-L-alanyl-D-glutamyl-meso-2,6-diaminopimeloyl-D-alanyl-D-alanine | cytosol | 6.3.2.10 | EKO11_3828 | -
Phospho-N-acetylmuramoyl-pentapeptide-transferase (meso-2,6-diaminopimelate) | Undecaprenyl phosphate + UDP-N-acetylmuramoyl-L-alanyl-D-glutamyl-meso-2,6-diaminopimeloyl-D-alanyl-D-alanine -> Undecaprenyl-diphospho-N-acetylmuramoyl-L-alanyl-D-glutamyl-meso-2,6-diaminopimeloyl-D-alanyl-D-alanine + UMP | cytosol | 2.7.8.13 | EKO11_3827 | -
UDP-N-acetylglucosamine-N-acetylmuramyl-(pentapeptide)pyrophosphoryl-undecaprenol N-acetylglucosamine transferase | UDP-N-acetyl-D-glucosamine + Undecaprenyl-diphospho-N-acetylmuramoyl-L-alanyl-D-glutamyl-meso-2,6-diaminopimeloyl-D-alanyl-D-alanine -> H+ + Undecaprenyl-diphospho-N-acetylmuramoyl-(N-acetylglucosamine)-L-ala-D-glu-meso-2,6-diaminopimeloyl-D-ala-D-ala + UDP | cytosol | 2.4.1.227 | EKO11_3824 | -
Ethanolamine ammonia-lyase | Ethanolamine -> Acetaldehyde + Ammonium | cytosol | 4.3.1.7 | EKO11_1289 and EKO11_1288 | -
Fatty-acid-CoA ligase (decanoate transport via vectoral Co-A coupling) | ATP [cytosol] + CoA [cytosol] + Decanoate (n-C10:0) [periplasm] + H+ [periplasm] -> AMP [cytosol] + Decanoyl-CoA (n-C10:0CoA) [cytosol] + H+ [cytosol] + Diphosphate [cytosol] | several | - | EKO11_1968 or EKO11_2074 | -
Fatty-acid-CoA thioesterase (decanoate) | Decanoyl-CoA (n-C10:0CoA) + H2O -> CoA + Decanoate (n-C10:0) + H+ | cytosol | 3.1.2.2 | EKO11_3394 | -
Fatty-acid-CoA ligase (dodecanoate transport via vectoral Co-A coupling) | ATP [cytosol] + CoA [cytosol] + Dodecanoate (n-C12:0) [periplasm] + H+ [periplasm] -> AMP [cytosol] + Dodecanoyl-CoA (n-C12:0CoA) [cytosol] + H+ [cytosol] + Diphosphate [cytosol] | several | - | EKO11_2074 or EKO11_1968 | -
Fatty-acid-CoA thioesterase (dodecanoate) | Dodecanoyl-CoA (n-C12:0CoA) + H2O -> CoA + Dodecanoate (n-C12:0) + H+ | cytosol | 3.1.2.2 | EKO11_3394 | -
Glucosamine-1-phosphate N-acetyltransferase | Acetyl-CoA + D-Glucosamine 1-phosphate -> N-Acetyl-D-glucosamine 1-phosphate + CoA + H+ | cytosol | 2.3.1.4, 2.3.1.157 | EKO11_4615 | -
UDP-N-acetylglucosamine diphosphorylase | N-Acetyl-D-glucosamine 1-phosphate + H+ + UTP -> Diphosphate + UDP-N-acetyl-D-glucosamine | cytosol | 2.7.7.23 | EKO11_4615 | -
UDP-N-acetylglucosamine:undecaprenylphosphate N-acetylglucosamine -1-phosphate transferase | UDP-N-acetyl-D-glucosamine + Undecaprenyl phosphate -> UMP + Undecaprenyl diphospho N-acetyl-glucosamine | cytosol | - | EKO11_4572 | -
UDP-N-acetyl-D-mannosaminuronic acid transferase | UDP-N-acetyl-D-mannosaminouronate + Undecaprenyl diphospho N-acetyl-glucosamine -> H+ + UDP + Undecaprenyl-diphospho-N-acetylglucosamine-N-acetylmannosaminuronate | cytosol | 2.4.1.180 | EKO11_4561 | -
DTDP-N-4-acetamido-4,6-dideoxy-D-galactose transferase | DTDP-4-acetamido-4,6-dideoxy-D-galactose + Undecaprenyl-diphospho-N-acetylglucosamine-N-acetylmannosaminuronate -> DTDP + H+ + Undecaprenyl-diphospho N-acetylglucosamine-N-acetylmannosaminuronate-N-acetamido-4,6-dideoxy-D-galactose | cytosol | 2.4.1.325 | EKO11_4563 | -
UDP-N-acetylglucosamine 2-epimerase | UDP-N-acetyl-D-glucosamine <-> UDP-N-acetyl-D-mannosamine | cytosol | 5.1.3.14 | EKO11_4570 | -
UDP-N-acetyl-D-mannosamine oxidoreductase | H2O + 2 NAD+ + UDP-N-acetyl-D-mannosamine -> 3 H+ + 2 NADH + UDP-N-acetyl-D-mannosaminouronate | cytosol | 1.1.1.336 | EKO11_4569 | -
UDP-N-acetylglucosamine 1-carboxyvinyltransferase | Phosphoenolpyruvate + UDP-N-acetyl-D-glucosamine -> Phosphate + UDP-N-acetyl-3-O-(1-carboxyvinyl)-D-glucosamine | cytosol | 2.5.1.7 | EKO11_0529 | -
UDP-N-acetylenolpyruvoylglucosamine reductase | H+ + NADPH + UDP-N-acetyl-3-O-(1-carboxyvinyl)-D-glucosamine -> NADP+ + UDP-N-acetylmuramate | cytosol | 1.3.1.98 | EKO11_4344 | -
UDP-N-acetylmuramoyl-L-alanine synthetase | L-Alanine + ATP + UDP-N-acetylmuramate -> ADP + H+ + Phosphate + UDP-N-acetylmuramoyl-L-alanine | cytosol | 6.3.2.8 | EKO11_3823 | -
UDP-N-acetylmuramoyl-L-alanyl-D-glutamate synthetase | ATP + D-Glutamate + UDP-N-acetylmuramoyl-L-alanine -> ADP + H+ + Phosphate + UDP-N-acetylmuramoyl-L-alanyl-D-glutamate | cytosol | 6.3.2.9 | EKO11_3826 | -
UDP-N-acetylmuramoyl-L-alanyl-D-glutamyl-meso-2,6-diaminopimelate synthetase | Meso-2,6-Diaminoheptanedioate + ATP + UDP-N-acetylmuramoyl-L-alanyl-D-glutamate -> ADP + H+ + Phosphate + UDP-N-acetylmuramoyl-L-alanyl-D-gamma-glutamyl-meso-2,6-diaminopimelate | cytosol | 6.3.2.13 | EKO11_3829 | -
Fatty-acid-CoA ligase (tetradecanoate transport via vectoral Co-A coupling) | ATP [cytosol] + CoA [cytosol] + H+ [periplasm] + Tetradecanoate (n-C14:0) [periplasm] -> AMP [cytosol] + H+ [cytosol] + Diphosphate [cytosol] + Tetradecanoyl-CoA (n-C14:0CoA) [cytosol] | several | - | EKO11_2074 or EKO11_1968 | -
Fatty-acid-CoA thioesterase (tetradecanoate) | H2O + Tetradecanoyl-CoA (n-C14:0CoA) -> CoA + H+ + Tetradecanoate (n-C14:0) | cytosol | 3.1.2.2 | EKO11_3394 | -
Glucose-1-phosphate thymidylyltransferase | DTTP + D-Glucose 1-phosphate + H+ -> DTDPglucose + Diphosphate | cytosol | 2.7.7.24 | EKO11_4567 | -
DTDPglucose 4,6-dehydratase | DTDPglucose -> DTDP-4-dehydro-6-deoxy-D-glucose + H2O | cytosol | 4.2.1.46 | EKO11_4568 | -
DTDP-4-amino-4,6-dideoxy-D-glucose transaminase | DTDP-4-dehydro-6-deoxy-D-glucose + L-Glutamate -> 2-Oxoglutarate + DTDP-4-amino-4,6-dideoxy-D-galactose | cytosol | 2.6.1.59 | EKO11_4565 | -
DTDP-4-amino-4,6-dideoxy-D-glucose acetyltransferase | Acetyl-CoA + DTDP-4-amino-4,6-dideoxy-D-galactose -> CoA + DTDP-4-acetamido-4,6-dideoxy-D-galactose + H+ | cytosol | 2.3.1.210 | EKO11_4566 | -
Fatty-acid-CoA ligase (tetradecenoate transport via vectoral Co-A coupling) | ATP [cytosol] + CoA [cytosol] + H+ [periplasm] + Tetradecenoate (n-C14:1) [periplasm] -> AMP [cytosol] + H+ [cytosol] + Diphosphate [cytosol] + Tetradecenoyl-CoA (n-C14:1CoA) [cytosol] | several | - | EKO11_2074 or EKO11_1968 | -
Fatty-acid-CoA thioesterase (tetradecenoate) | H2O + Tetradecenoyl-CoA (n-C14:1CoA) -> CoA + H+ + Tetradecenoate (n-C14:1) | cytosol | - | EKO11_3394 | -
Fatty-acid-CoA ligase (hexadecanoate transport via vectoral Co-A coupling) | ATP [cytosol] + CoA [cytosol] + H+ [periplasm] + Hexadecanoate (n-C16:0) [periplasm] -> AMP [cytosol] + H+ [cytosol] + Palmitoyl-CoA (n-C16:0CoA) [cytosol] + Diphosphate [cytosol] | several | - | EKO11_2074 or EKO11_1968 | -
Fatty-acid-CoA thioesterase (hexadecanoate) | H2O + Palmitoyl-CoA (n-C16:0CoA) -> CoA + H+ + Hexadecanoate (n-C16:0) | cytosol | 3.1.2.22, 3.1.2.2 | EKO11_3394 | -
Fatty-acid-CoA ligase (hexadecenoate transport via vectoral Co-A coupling) | ATP [cytosol] + CoA [cytosol] + H+ [periplasm] + Hexadecenoate (n-C16:1) [periplasm] -> AMP [cytosol] + H+ [cytosol] + Hexadecenoyl-CoA (n-C16:1CoA) [cytosol] + Diphosphate [cytosol] | several | - | EKO11_1968 or EKO11_2074 | -
Fatty-acid-CoA thioesterase (hexadecenoate) | H2O + Hexadecenoyl-CoA (n-C16:1CoA) -> CoA + H+ + Hexadecenoate (n-C16:1) | cytosol | - | EKO11_3394 | -
Fatty-acid-CoA ligase (octadecanoate transport via vectoral Co-A coupling) | ATP [cytosol] + CoA [cytosol] + H+ [periplasm] + Octadecanoate (n-C18:0) [periplasm] -> AMP [cytosol] + H+ [cytosol] + Diphosphate [cytosol] + Stearoyl-CoA (n-C18:0CoA) [cytosol] | several | - | EKO11_2074 or EKO11_1968 | -
Fatty-acid-CoA thioesterase (octadecanoate) | H2O + Stearoyl-CoA (n-C18:0CoA) -> CoA + H+ + Octadecanoate (n-C18:0) | cytosol | 3.1.2.2 | EKO11_3394 | -
Fatty-acid-CoA ligase (octadecenoate transport via vectoral Co-A coupling) | ATP [cytosol] + CoA [cytosol] + H+ [periplasm] + Octadecenoate (n-C18:1) [periplasm] -> AMP [cytosol] + H+ [cytosol] + Octadecenoyl-CoA (n-C18:1CoA) [cytosol] + Diphosphate [cytosol] | several | - | EKO11_1968 or EKO11_2074 | -
Fatty-acid-CoA thioesterase (octadecenoate) | H2O + Octadecenoyl-CoA (n-C18:1CoA) -> CoA + H+ + Octadecenoate (n-C18:1) | cytosol | - | EKO11_3394 | -
Fatty-acid-CoA ligase (hexanoate transport via vectoral Co-A coupling) | ATP [cytosol] + CoA [cytosol] + H+ [periplasm] + Hexanoate (n-C6:0) [periplasm] -> AMP [cytosol] + H+ [cytosol] + Hexanoyl-CoA (n-C6:0CoA) [cytosol] + Diphosphate [cytosol] | several | - | EKO11_1968 or EKO11_2074 | -
Fatty-acid-CoA thioesterase (hexanoate) | H2O + Hexanoyl-CoA (n-C6:0CoA) -> CoA + H+ + Hexanoate (n-C6:0) | cytosol | - | EKO11_3394 | -
Fatty-acid-CoA ligase (octanoate transport via vectoral Co-A coupling) | ATP [cytosol] + CoA [cytosol] + H+ [periplasm] + Octanoate (n-C8:0) [periplasm] -> AMP [cytosol] + H+ [cytosol] + Octanoyl-CoA (n-C8:0CoA) [cytosol] + Diphosphate [cytosol] | several | - | EKO11_1968 or EKO11_2074 | -
Fatty-acid-CoA thioesterase (octanoate) | H2O + Octanoyl-CoA (n-C8:0CoA) -> CoA + H+ + Octanoate (n-C8:0) | cytosol | - | EKO11_3394 | -
UTP-glucose-1-phosphate uridylyltransferase (irreversible) | D-Glucose 1-phosphate + H+ + UTP -> Diphosphate + UDPglucose | cytosol | 2.7.7.9, 2.7.7.64 | EKO11_2616 | -
UDPglucose 6-dehydrogenase | H2O + 2 NAD+ + UDPglucose -> 3 H+ + 2 NADH + UDP-D-glucuronate | cytosol | 1.1.1.22 | EKO11_1766 | -
Glutamine-fructose-6-phosphate transaminase | D-Fructose 6-phosphate + L-Glutamine -> D-Glucosamine 6-phosphate + L-Glutamate | cytosol | 2.6.1.16 | EKO11_4616 | -
Phosphoglucosamine mutase | D-Glucosamine 1-phosphate <-> D-Glucosamine 6-phosphate | cytosol | 5.4.2.10 | EKO11_0542 | -
Glutamate racemase | D-Glutamate <-> L-Glutamate | cytosol | 5.1.1.3 | EKO11_4345 | -
Myo-inositol 1-phosphatase | H2O + 1D-myo-Inositol 1-phosphate -> Myo-Inositol + Phosphate | cytosol | 3.1.3.25 | EKO11_1200 | -
Undecaprenyl-diphosphatase | H2O + Undecaprenyl diphosphate -> H+ + Phosphate + Undecaprenyl phosphate | cytosol | - | EKO11_3044 or EKO11_2573 or EKO11_0661 | -
Undecaprenyl phosphate 4-amino-4-deoxy L-arabinose synthase | Undecaprenyl phosphate + Uridine 5''-diphospho-{beta}-4-deoxy-4-amino-L-arabinose -> Undecaprenyl phosphate-4-amino-4-deoxy-L-arabinose + UDP | cytosol | - | EKO11_1510 | -
Undecaprenyl-diphosphatase (periplasm) | H2O + Undecaprenyl diphosphate -> H+ + Phosphate + Undecaprenyl phosphate | periplasm | - | EKO11_2573 or EKO11_0661 or EKO11_3044 | -
GDP-4-dehydro-6-deoxy-D-mannose epimerase | GDP-4-dehydro-6-deoxy-D-mannose -> GDP-4-oxo-L-fucose | cytosol | 5 | EKO11_1743 | -
GDP-4-oxo-L-fucose reductase | GDP-4-oxo-L-fucose + H+ + NADPH -> GDP-L-fucose + NADP+ | cytosol | 1.1.1.271 | EKO11_1743 | -
GDP-mannose mannosyl hydrolase | GDP-D-mannose + H2O -> GDP + H+ + D-Mannose | cytosol | - | EKO11_1744 | -
GDP-mannose phyrophosphatase | GDP-D-mannose + H2O -> GMP + 2 H+ + D-Mannose 1-phosphate | cytosol | 3.6.1.-, 3.6.1.21 | EKO11_1271 | -
Mannose-1-phosphate guanylyltransferase (GDP) | GDP + H+ + D-Mannose 1-phosphate -> GDP-D-mannose + Phosphate | cytosol | 2.7.7.22 | EKO11_1746 | -
GDP-D-mannose dehydratase | GDP-D-mannose -> GDP-4-dehydro-6-deoxy-D-mannose + H2O | cytosol | 4.2.1.47 | EKO11_1742 | -

Genes: EKO11_2876, EKO11_3738, EKO11_0904, acpP, EKO11_2741, EKO11_4563, EKO11_1442, EKO11_2739, EKO11_4572, EKO11_4561, EKO11_3467, EKO11_3822, EKO11_2562, EKO11_3445, EKO11_3394, EKO11_1289, EKO11_1288, EKO11_1968, EKO11_2074, EKO11_4615, EKO11_4567, EKO11_2616, EKO11_1743, EKO11_1744, EKO11_1271, EKO11_4616, EKO11_4345, EKO11_1742, EKO11_1746, EKO11_1200, EKO11_0542, EKO11_3827, EKO11_4566, EKO11_4565, EKO11_4568, EKO11_1766, EKO11_3828, EKO11_3829, EKO11_4569, EKO11_4570, EKO11_0529, EKO11_3824, EKO11_3826, EKO11_3823, EKO11_4344, EKO11_3044, EKO11_2573, EKO11_0661, EKO11_1510